Mycoplasma arthritidis mitogen
Mus musculus, Comparative Toxicogenomics Database, MeSH C052996

Mycoplasma arthritidis mitogen results in increased expression of protein:
- Nos2, Ptgs2 (PMID 15242784)

Interactions in context:
- bepafant inhibits the reaction [[Mycoplasma arthritidis mitogen results in increased expression of NOS2 protein] which results in increased chemical synthesis of Nitric Oxide] (PMID 15242784)
- [Mycoplasma arthritidis mitogen results in increased expression of NOS2 protein] which results in increased chemical synthesis of Nitric Oxide (PMID 15242784)
- nimesulide inhibits the reaction [bepafant inhibits the reaction [[Mycoplasma arthritidis mitogen results in increased expression of NOS2 protein] which results in increased chemical synthesis of Nitric Oxide]] (PMID 15242784)
- bepafant inhibits the reaction [Mycoplasma arthritidis mitogen results in increased expression of PTGS2 protein] (PMID 15242784)
- [Mycoplasma arthritidis mitogen results in increased expression of PTGS2 protein] which results in increased chemical synthesis of Dinoprostone (PMID 15242784)
